PAMP signalling
COVID-19 Disease Map. Organism: Homo sapiens.

Author: Matti Hoch, University of Rostock, Germany Description: The pathway of PAMP signalling affected by human coronavirus proteins

Interactions:
1. PALS1 {PDZ} => (degraded) (PMID 20861307)
2. TJP1 [cell] + E [cell] => E:TJP1 [cell] (PMID 34106957)
3. E:TJP1 [cell] triggers tight junction disassembly [cell] (PMID 34106957)
4. tight junction disassembly [cell] inhibits epithelial barrier [extracellular region]
5. epithelial barrier [extracellular region] inhibits inflammatory response [extracellular region] (PMID 32891874)
6. epithelial barrier [extracellular region] inhibits tissue remodelling [extracellular region] (PMID 32891874)
7. inflammatory response [extracellular region] stimulates pulmonary inflammation [extracellular region]
8. TLR2 [cell] + E [cell] => E:TLR2 [cell] (PMID 33963333)
9. E [cell] triggers pulmonary vasculitis [cell] (PMID 34078711)
10. TLR2 [cell] => TLR2 [cell] (requires E [cell])
11. MYD88 [cell] => MYD88 {active} [cell] (stimulated by TLR7:ssRNA (TLR7:ss RNA) [endosome], TLR8:ssRNA (TLR8:ss RNA) [endosome]; requires E:TLR2 [cell], ss RNA:TLR9:TLR8:TLR7 {active} [endosome]; PMID 19366914, 33963333, 15361868)
12. MYD88 {active} [cell] + IRAK1 [cell] + IRAK4 [cell] + TRAF6 [cell] => TRAF6:MYD88:IRAK1:IRAK4 [cell] (PMID 15383579)
13. IRF7 [cell] => IRF7 {phosphorylated} [cell] (catalysed by IKBKE {active} [cell], TRAF6:MYD88:IRAK1:IRAK4 [cell]; PMID 20303872)
14. TRAF6 [cell] => TRAF6 {ubiquitinated} [cell] (catalysed by UBE2N [cell] and TRAF6:MYD88:IRAK1:IRAK4 [cell], MAVS:TRAFs (2xMAVS {N:5}:TRAF5:TRAF6:TRAF2) [cell]; PMID 19366914, 33963333)
15. IRF7 {phosphorylated} [cell] => 2xIRF7 {phosphorylated} [nucleus] (transport; PMID 20303872)
16. 2xIRF7 {phosphorylated} [nucleus] triggers production of molecular mediator involved in inflammatory response [cell]
17. production of molecular mediator involved in inflammatory response [cell] triggers pulmonary inflammation [extracellular region] (PMID 33963333)
18. production of molecular mediator involved in inflammatory response [cell] triggers cell death [cell] (PMID 33963333)
19. production of molecular mediator involved in inflammatory response [cell] triggers pulmonary congestion [cell] (PMID 34112954)
20. MAP3K7 [cell] => MAP3K7 {active} [cell] (stimulated by TRAF6 {ubiquitinated} [cell], TRAF6:RIPK1:TICAM1 [cell]; PMID 19366914)
21. TRAF6 {ubiquitinated} [cell] => TRAF6 [cell] (catalysed by Nsp3 [cell]; PMID 27164085)
22. MAP2K6 [cell] => MAP2K6 {phosphorylated} [cell] (stimulated by EIF2AK2:dsRNA (ds RNA:EIF2AK2) [cell]; catalysed by MAP3K7 {active} [cell]; PMID 19366914)
23. MAP2K3 [cell] => MAP2K3 {phosphorylated} [cell] (catalysed by MAP3K7 {active} [cell]; PMID 19366914)
24. MAP2K4 [cell] => MAP2K4 {phosphorylated} [cell] (catalysed by MAP3K7 {active} [cell]; PMID 19366914)
25. MAP2K7 [cell] => MAP2K7 {phosphorylated} [cell] (catalysed by MAP3K7 {active} [cell]; PMID 19366914)
26. MAPK14 [cell] => MAPK14 {phosphorylated} [cell] (catalysed by MAP2K6 {phosphorylated} [cell], MAP2K3 {phosphorylated} [cell]; PMID 19366914)
27. AP-1 (JUN:FOS) [cell] => AP-1 (JUN:FOS) {active} [cell] (stimulated by MAPK14 {phosphorylated} [cell], JNK (MAPK9 {phosphorylated}:MAPK8 {phosphorylated}) [cell]; PMID 19366914)
28. AP-1 (JUN:FOS) {active} [cell] => AP-1 (FOS:JUN) {active} [nucleus] (transport)
29. AP-1 (FOS:JUN) {active} [nucleus] triggers production of molecular mediator involved in inflammatory response [cell]
30. JNK (MAPK9:MAPK8) [cell] => JNK (MAPK9 {phosphorylated}:MAPK8 {phosphorylated}) [cell] (catalysed by MAP2K7 {phosphorylated} [cell], MAP2K4 {phosphorylated} [cell]; PMID 19366914)
31. TRAF6 [cell] => (degraded) (catalysed by ITCH {active} [cell], TRIM38 [cell]; PMID 25135833, 22323536)
32. TICAM1 {active} [cell] + TRAF6 [cell] + TICAM1 [cell] => TRAF6:RIPK1:TICAM1 [cell] (PMID 19366914)
33. TRAF2 [cell] + TRAF5 [cell] + TRAF6 [cell] + 2xMAVS {N:5} [cell] => MAVS:TRAFs (2xMAVS {N:5}:TRAF5:TRAF6:TRAF2) [cell] (PMID 25581309)
34. TRAF6 [cell] => TRAF6 {active} [cell] (catalysed by IRF6:MYD88:TLR4 [cell]; PMID 23758787, 22588174)
35. TANK:IKBKE:TRAF3 [cell] => TANK:IKBKE:TRAF3 {active} [cell] (inhibited by M [cell]; stimulated by TRAF6:RIPK1:TICAM1 [cell]; PMID 19366914, 19380580)
36. TBK1 [cell] => TBK1 {active} [cell] (stimulated by TANK:IKBKE:TRAF3 {active} [cell]; PMID 20303872)
37. IKBKE [cell] => IKBKE {active} [cell] (stimulated by TANK:IKBKE:TRAF3 {active} [cell]; inhibited by Nsp3 [cell]; PMID 31226023, 20303872)
38. TBK1 [cell] => TBK1 {active} [cell] (stimulated by TANK:IKBKE:TRAF3 {active} [cell]; PMID 19366914)
39. IRF3 [cell] => IRF3 {phosphorylated} [cell] (catalysed by TBK1 {active} [cell]; PMID 25581309)
40. IRF3 [cell] => IRF3 {phosphorylated} [cell] (catalysed by TBK1 {active} [cell]; inhibited by Nsp3 [cell]; possibly inhibited by ORF3b (SARS) [cell], ORF8a (SARS) [cell]; PMID 31226023, 17761676)
41. IRF3 {phosphorylated} [cell] => IRF3 {phosphorylated} [nucleus] (transport; PMID 25581309)
42. IRF3 {phosphorylated} [cell] => 2xIRF3 {phosphorylated} [nucleus] (transport; PMID 20303872)
43. IRF3 {phosphorylated} [nucleus] triggers production of molecular mediator involved in inflammatory response [cell]
44. 2xIRF3 {phosphorylated} [nucleus] triggers production of molecular mediator involved in inflammatory response [cell]
45. TAB2:MAP3K7:TAB3 [cell] => TAB2:MAP3K7:TAB3 {active} [cell] (inhibited by TRIM5:TRIM38 (TRIM21:TRIM38) [cell]; requires TRAF6 {active} [cell]; PMID 18345001, 25172371, 23758787)
46. IKK (CHUK:IKBKB:IKBKG) [cell] => IKK (CHUK:IKBKB:IKBKG) {active} [cell] (stimulated by TAB2:MAP3K7:TAB3 {active} [cell], CASP8 {active} [cell], CASP10 {active} [cell]; inhibited by M [cell]; requires TRIM23:TRIM14 [cell]; PMID 20303872, 19366914, 17705188, 33963333)
47. SERPINF2 [cell] => SERPINF2 {active} [nucleus] (requires TAB2:MAP3K7:TAB3 {active} [cell]; PMID 17706453)
48. NFkB:NFKBIA (RELA:NFKB1:NFKBIA) [cell] => NFkB:NFKBIA (RELA:NFKB1:NFKBIA {phosphorylated}) [cell] (catalysed by IKK (CHUK:IKBKB:IKBKG) {active} [cell]; PMID 19366914)
49. NFKBIA {phosphorylated} [cell] => NFKBIA {phosphorylated, ubiquitinated} [cell] (catalysed by BTRC {active} [cell], IKK (CHUK:IKBKB:IKBKG) {active} [cell]; PMID 21135871)
50. NFkB:NFKBIA (RELA:NFKB1:NFKBIA {phosphorylated}) [cell] => NFkB (NFKB1:RELA) [cell] + NFKBIA {phosphorylated} [cell] (dissociation; stimulated by N (SARS) [cell]; PMID 16143815)
51. NFkB (NFKB1:RELA) [cell] => NFkB (RELA:NFKB1) {active} [nucleus] (transport; requires TRAF3 {active} [cell], ORF3a (SARS) [cell]; inhibited by CACTIN {active} [nucleus]; PMID 20303872, 31034780, 32172672, 20829348)
52. NFkB (RELA:NFKB1) {active} [nucleus] triggers production of molecular mediator involved in inflammatory response [cell]
53. NLRP3 gene [nucleus] => NLRP3 mRNA [nucleus] (requires NFkB (RELA:NFKB1) {active} [nucleus]; PMID 29158945)
54. IL1B gene [nucleus] => IL1B mRNA [nucleus] (requires NFkB (RELA:NFKB1) {active} [nucleus]; PMID 33963333)
55. IL6 gene [nucleus] => IL6 mRNA [nucleus] (requires NFkB (RELA:NFKB1) {active} [nucleus]; PMID 33963333)
56. TNF gene [nucleus] => TNF mRNA [nucleus] (requires NFkB (RELA:NFKB1) {active} [nucleus]; PMID 33963333)
57. NLRP3 mRNA [nucleus] => NLRP3 [cell] (PMID 29158945)
58. NLRP3 [cell] => NLRP3 inflammasome (PYCARD:CASP1:NLRP3) [cell] (PMID 29158945)
59. CASP1 => CASP1 {p20 subunit;active} (requires NLRP3 inflammasome (PYCARD:CASP1:NLRP3) [cell]; PMID 33963333)
60. IL1B mRNA [nucleus] => IL1B (PMID 33963333)
61. IL6 mRNA [nucleus] => IL6 (PMID 33963333)
62. TNF mRNA [nucleus] => TNF (PMID 33963333)
63. NFKBIA {phosphorylated, ubiquitinated} [cell] => (degraded) (catalysed by ubiquitin-proteasome complex [cell]; PMID 20303872)
64. IFNB1 [nucleus] => IFNB1 {active} [nucleus] (stimulated by SERPINF2 {active} [nucleus]; PMID 17706453)
65. cytokines (IL6:TNF:IFNG:IL1B:CSF3:CSF2:IL17A) [cell] => cytokines (IL6:TNF:IFNG:IL1B:CSF3:CSF2:IL17A) [extracellular region] (transport; requires TLR2 [cell]; PMID 33963333)
66. chemokines (CXCL10:CCL2:CCL3:CXCL1:CCL7:CCL8) [cell] => chemokines (CXCL10:CCL2:CCL3:CXCL1:CCL7:CCL8) [extracellular region] (transport; requires TLR2 [cell]; PMID 33963333)
67. cytokines (IL6:TNF:IFNG:IL1B:CSF3:CSF2:IL17A) [extracellular region] triggers cytokine storm [extracellular region]
68. cytokine storm [extracellular region] stimulates pulmonary inflammation [extracellular region]
69. chemokines (CXCL10:CCL2:CCL3:CXCL1:CCL7:CCL8) [extracellular region] triggers leukocyte chemotaxis [extracellular region]
70. leukocyte chemotaxis [extracellular region] stimulates cytokine storm [extracellular region]
71. PALS1 [cell] + E {C terminal} [cell] => E {C terminal}:PALS1 {PDZ} [cell] (PMID 34103506, 20861307, 32891874)
72. PALS1 [cell] + CRB3 [cell] + PATJ [cell] => CRB3:PALS1:PATJ complex (PALS1:PATJ:CRB3) {active} [cell] (inhibited by E {C terminal}:PALS1 {PDZ} [cell]; PMID 20861307, 32891874)
73. CRB3:PALS1:PATJ complex (PALS1:PATJ:CRB3) {active} [cell] stimulates cell-cell junction maintenance [extracellular region] (PMID 20861307, 32891874)
74. cell-cell junction maintenance [extracellular region] triggers epithelial barrier [extracellular region] (PMID 32891874)
75. TLR4 [cell] + IRF6 [cell] + MYD88 [cell] => IRF6:MYD88:TLR4 [cell] (inhibited by ORF3a (SARS):TRIM59 {active} [cell]; PMID 28829373)
76. ds RNA [cell] + IFIH1 [cell] => IFIH1:dsRNA (IFIH1:ds RNA) [cell] (inhibited by M [cell], Nsp3 [cell], Nsp15 [cell]; PMID 31226023, 28484023, 19380580)
77. MAVS [cell] => 2xMAVS {N:5} [cell] (catalysed by RIGI {ubiquitinated} [cell], IFIH1:dsRNA (IFIH1:ds RNA) [cell]; PMID 25581309)
78. 2xMAVS {N:5} [cell] + TRADD [cell] => TRADD:2xMAVS {N:5} [cell] (PMID 19366914)
79. RIPK1:FADD [cell] => RIPK1:FADD {active} [cell] (stimulated by TRADD:2xMAVS {N:5} [cell]; PMID 19366914)
80. TANK:IKBKE:TRAF3 [cell] => TANK:IKBKE:TRAF3 {active} [cell] (stimulated by TRADD:2xMAVS {N:5} [cell]; inhibited by Nsp3 [cell], M [cell]; PMID 19366914, 19380580, 27164085)
81. CASP8 [cell] => CASP8 {active} [cell] (stimulated by RIPK1:FADD {active} [cell]; PMID 19366914)
82. CASP10 [cell] => CASP10 {active} [cell] (stimulated by RIPK1:FADD {active} [cell]; PMID 20303872)
83. ds RNA [cell] + RIGI [cell] => DDX58:dsRNA (ds RNA:RIGI) [cell] (inhibited by M [cell], Nsp3 [cell]; PMID 31226023, 20303872, 19380580)
84. ds RNA [cell] + EIF2AK2 [cell] => EIF2AK2:dsRNA (ds RNA:EIF2AK2) [cell] (inhibited by Nsp15 [cell]; PMID 19366914, 28484023)
85. RIGI [cell] => RIGI {ubiquitinated} [cell] (catalysed by RNF135 [cell] or TRIM25 [cell], DDX58:dsRNA (ds RNA:RIGI) [cell]; inhibited by N (SARS) [cell]; PMID 25581309, 28148787)
86. 2xTLR3 [endosome] + ds RNA [endosome] => TLR3:dsRNA (2xTLR3:ds RNA) [endosome] (association; PMID 20303872, 23758787)
87. TICAM1 [cell] => TICAM1 {active} [cell] (stimulated by TLR3:dsRNA (2xTLR3:ds RNA) [endosome]; inhibited by TRIM38 [cell]; PMID 20303872, 22539786, 23758787)
88. TRAF3 [cell] => TRAF3 {active} [cell] (requires TICAM1 {active} [cell]; PMID 28829373)
89. TLR7 [endosome] + ss RNA [endosome] => TLR7:ssRNA (TLR7:ss RNA) [endosome] (PMID 19366914)
90. TLR8 [endosome] + ss RNA [endosome] => TLR8:ssRNA (TLR8:ss RNA) [endosome] (PMID 19366914)
91. TLR7:TLR9:TLR8 [endosome] + ss RNA [endosome] => ss RNA:TLR9:TLR8:TLR7 {active} [endosome] (PMID 21782231)
92. TRIM59 [cell] + ORF3a (SARS) [cell] => ORF3a (SARS):TRIM59 {active} [cell] (PMID 32511329, 28829373)
93. TRAF3 [cell] + TANK [cell] + IKBKE [cell] => TANK:IKBKE:TRAF3 [cell]
94. ITCH [cell] => ITCH {active} [cell] (stimulated by ORF9b (SARS) [cell]; PMID 25135833)
95. MAVS [cell] => (degraded) (catalysed by ITCH {active} [cell]; PMID 25135833)
96. TRAF5 [cell] => (degraded) (catalysed by ITCH {active} [cell]; PMID 25135833)
97. IKBKG [cell] + CHUK [cell] + IKBKB [cell] => IKK (CHUK:IKBKB:IKBKG) [cell] (PMID 12612076)
98. NFKBIA [cell] + RELA [cell] + NFKB1 [cell] => NFkB:NFKBIA (RELA:NFKB1:NFKBIA) [cell]
99. BTRC [cell] => BTRC {active} [cell] (inhibited by TRIM9 [cell]; PMID 21135871)
100. (synthesis) => cytokines (IL6:TNF:IFNG:IL1B:CSF3:CSF2:IL17A) [cell] (inhibited by IL10 [cell]; PMID 36389025, 36209721)
101. cytokines (IL6:TNF:IFNG:IL1B:CSF3:CSF2:IL17A) [cell] triggers cytokine production involved in inflammatory response [cell] (PMID 33963333)
102. cytokines (IL6:TNF:IFNG:IL1B:CSF3:CSF2:IL17A) [cell] triggers production of molecular mediator involved in inflammatory response [cell] (PMID 33963333)
103. CACTIN [nucleus] => CACTIN {active} [nucleus] (requires TRIM39 {active} [nucleus]; PMID 26363554)
104. TRIM39 [nucleus] => TRIM39 {active} [nucleus] (PMID 26363554)
105. chemokines (CXCL10:CCL2:CCL3:CXCL1:CCL7:CCL8) [cell] triggers production of molecular mediator involved in inflammatory response [cell] (PMID 33963333)

Genes: TRAF6, MYD88, IRAK1, IRAK4, TRADD, MAVS, NFKB1, RELA, EIF2AK2, TRAF5, TRAF2, IFIH1, TLR3, MAPK9, MAPK8, FOS, JUN, TLR8, TLR7, RIPK1, RIGI, TLR2, PYCARD, CASP1, NLRP3, IL6, TNF, IFNG, IL1B, CSF3, PALS1, TJP1, IRF6, TLR4, TICAM1, FADD, CHUK, IKBKB, IKBKG, TANK, IKBKE, TRAF3, CXCL10, CCL2, CCL3, TLR9, TRIM21, TRIM38, TAB2, MAP3K7, TAB3, TRIM23, TRIM14, PATJ, CRB3, NFKBIA, TRIM59, CSF2, CXCL1, CCL7, CCL8, IL17A, ITCH, IRF3, TBK1, CASP8, CASP10, TRIM9, IFNB1, CACTIN, TRIM39, SERPINF2, IRF7, TRIM25, RNF135, BTRC, UBE2N, MAPK14, MAP2K3, MAP2K6, MAP2K4, MAP2K7, IL10

Outcomes and processes: pulmonary inflammation, cytokine production involved in inflammatory response, production of molecular mediator involved in inflammatory response, pulmonary congestion, cell death, pulmonary vasculitis, tight junction disassembly, inflammatory response, epithelial barrier, tissue remodelling, cell-cell junction maintenance, cytokine storm, leukocyte chemotaxis